EC 4.1.1.74: indolepyruvate decarboxylase

Other names: 3-(indol-3-yl)pyruvate carboxy-lyase; indol-3-yl-pyruvate carboxy-lyase; indole-3-pyruvate decarboxylase
Class: Lyases (EC 4.-.-.-) > Carbon-carbon lyases (EC 4.1.-.-) > Carboxy-lyases (EC 4.1.1.-)
Reaction catalysed:
- indole-3-pyruvate + H(+) = indole-3-acetaldehyde + CO2
Rhea reactions: indole-3-pyruvate + H(+) = indole-3-acetaldehyde + CO2 (RHEA:18017)
Comments:
- More specific than EC 4.1.1.1.
Cofactors recorded on its proteins: thiamine diphosphate (6), Mg(2+) (4), a metal cation (2)
Pathways recorded on its proteins:
- Amino-acid degradation; Ehrlich pathway (4)
- Fermentation; ethanol fermentation (3)
- Plant hormone metabolism; auxin biosynthesis (2)

Swiss-Prot proteins (6 in 3 organisms):
- Azospirillum brasilense: ipdC (P51852)
- Enterobacter cloacae: ipdC (P23234)
- Saccharomyces cerevisiae (strain ATCC 204508 / S288c) (Baker's yeast): ARO10 (Q06408), PDC1 (P06169), PDC5 (P16467), PDC6 (P26263)
